Caption: Glycolysis and related pathways fuel biosynthesis and energy metabolism in cancer cells. This schematic shows how the glycolytic pathway feeds into other pathways, including the Kreb's Cycle (which fuels amino acid synthesis and provides metabolic intermediates for the electron transport chain), the pentose phosphate pathway (PPP, which is involved in nucleic acid synthesis), and one-carbon metabolism (the folate-methionine cycle).
Paper: Metabolic Reprogramming in Glioma. Marie Strickland, et al. Front Cell Dev Biol. 2017;5:43. PMC5405080, F1
Pathway figure: Glycolysis and related pathways fuel biosynthesis and energy metabolism in cancer cells
